Curated chemical-gene interactions, Comparative Toxicogenomics Database
Organism: Danio rerio

Effects on cell and tissue processes:
- [1-Methyl-4-phenyl-1,2,3,6-tetrahydropyridine affects carbohydrate metabolic process] which results in decreased abundance of the compound, in Embryo, Nonmammalian (PMID 38925209)
- nicotinamide-beta-riboside inhibits the reaction [[1-Methyl-4-phenyl-1,2,3,6-tetrahydropyridine affects carbohydrate metabolic process] which results in decreased abundance of the compound], in Embryo, Nonmammalian (PMID 38925209)

Compound: chitobiose (MeSH C032438)
